Coenzyme F430 Biosynthesis in Methanococcus maripaludis
Subsystem of Richards2016 - Genome-scale metabolic reconstruction of Methanococcus maripaludis (iMR539) (BioModels BIOMD0000001099), a genome-scale metabolic model of Methanococcus maripaludis. It holds 5 reactions.

1. coenzyme F430 precursor synthase 1 (aminase)
   2 H2O + 2 ATP + 2 L-Glutamine + Precorrin 2 + Ni2+ <=> 4 H+ + 2 Phosphate + 2 ADP + 2 L-Glutamate + coenzyme F390 precursor 1  (cytosol)

2. coenzyme F430 precursor synthase 2 (reduction)
   2 H+ + NADH + coenzyme F390 precursor 1 <=> NAD + Dihydrocorphinate[c0]  (cytosol)

3. coenzyme F430 precursor synthase 3 (reduction)
   H+ + NADH + Dihydrocorphinate[c0] <=> NAD + Tetrahydrocorphinate[c0]  (cytosol)

4. coenzyme F430 precursor synthase 4 (cyclization)
   Tetrahydrocorphinate[c0] <=> 15,17-seco-F430-17-acid  (cytosol)

5. coenzyme F430 precursor synthase 5 (cyclization)
   H+ + 15,17-seco-F430-17-acid <=> H2O + Factor F430  (cytosol)